rbp7a (ZFIN:ZDB-GENE-071004-2)
Organism: Danio rerio
Type: Gene Ontology causal activity model

Annotated activities:
- rbp7a acts causally upstream of or within left/right pattern formation [mutant phenotype: PMID 26121141]
- rbp7a acts causally upstream of or within determination of heart left/right asymmetry [mutant phenotype: PMID 26121141]